Pathway figure: Working model of the signaling pathway components that are differentially regulated in C57BL/6 and CD-1 pup brain tissues and cultured NPCs under normoxic and hypoxic conditions
Paper: Modeling the Neurovascular Niche: Murine Strain Differences Mimic the Range of Responses to Chronic Hypoxia in the Premature Newborn. Qi Li, et al. J Neurosci Res. ;86(6):1227-1242. PMC2644407, F9
Candidate Homo sapiens genes, from OCR of the figure and alias matching: HIF1A, BDNF, BDNF-AS, VEGFA, VEGFB, VEGFC, VEGFD, PGF, CXCL12, CXCR4, PIK3CA, PIK3CB, PIK3CD, PIK3CG, PIK3R3, PIK3R4, PIK3R5, PIK3R6, PIK3R1, PIK3R2, AKT1, AKT2, AKT3, NOS3, ENO4, DCDC2
